iAM_Pk459: Valine, leucine and isoleucine degradation
Organism: Plasmodium knowlesi strain H
2 reactions and 2 genes.
The model file names no subsystems; reactions are grouped by the subsystem or pathway that their identifiers have in BiGG, VMH, KEGG or MetaCyc, so a group may be only a fragment of its pathway.

1. 3-hydroxyacyl-CoA dehydratase (3-hydroxyisobutyryl-CoA) (mitochondria), EC 4.2.1.17
   2-Methylprop-2-enoyl-CoA + H2O => (S)-3-Hydroxyisobutyryl-CoA  (cytosol)
   Genes: PKNH_0601400 or PKNH_1333400

2. 2 Methylprop 2 enoyl CoA  2 Methylbut 2 enoyl CoA, EC 4.2.1.17
   Trans-2-Methylbut-2-enoyl-CoA + H2O => (S)-3-Hydroxy-2-methylbutyryl-CoA  (cytosol)
   Genes: PKNH_1333400 or PKNH_0601400